Organism: Homo sapiens
Source: CollecTRI2
Regulator class: DNA-binding transcription factor
Content: signed links from curated resources and from text mining of abstracts (ExTRI2); counts in brackets are statements of an increase or a decrease

Activated targets (2):
- SHH (sonic hedgehog signaling molecule): ExTRI2; PMID 27349434
- PHLDA3 (pleckstrin homology like domain family A member 3): ExTRI2 (2 up, 0 down); PMID 36965748

Repressed targets (1):
- AKT1 (AKT serine/threonine kinase 1): ExTRI2; PMID 36965748

Targets with no sign in the literature, given a positive sign by the database's default rules (5):
- ACSF2 (acyl-CoA synthetase family member 2): ExTRI2; PMID 30902784
- CNTN2 (contactin 2): ExTRI2; PMID 12657654
- AVPR2 (arginine vasopressin receptor 2): ExTRI2; PMID 22307612
- DCC (DCC netrin 1 receptor): ExTRI2; PMID 12657654
- HK2 (hexokinase 2): ExTRI2; PMID 35958341

Regulator: BARHL2 (BarH like homeobox 2)
